# ISX (intestine specific homeobox)

Organism: Homo sapiens
Source: CollecTRI2
Regulator class: DNA-binding transcription factor
Content: signed links from curated resources and from text mining of abstracts (ExTRI2); counts in brackets are statements of an increase or a decrease

Activated targets (13):
- MMP2 (matrix metallopeptidase 2): ExTRI2; PMID 31174057
- AHR (aryl hydrocarbon receptor): ExTRI2; PMID 28625979
- VEGFA (vascular endothelial growth factor A): ExTRI2 (2 up, 0 down); PMID 31908141, 31174057
- MUC2 (mucin 2, oligomeric mucus/gel-forming): ExTRI2; PMID 26872890
- IDO1 (indoleamine 2,3-dioxygenase 1): ExTRI2; PMID 28625979
- TWIST1 (twist family bHLH transcription factor 1): ExTRI2 (2 up, 0 down); PMID 31908141, 31908099
- SNAI1 (snail family transcriptional repressor 1): ExTRI2 (2 up, 0 down); PMID 31908141, 31908099
- CD86 (CD86 molecule): ExTRI2; PMID 28625979, 37316966
- CD274 (CD274 molecule): ExTRI2; PMID 28625979, 37316966
- E2F1 (E2F transcription factor 1): ExTRI2 (3 up, 0 down); PMID 27175585, 28398627
- GPR68 (G protein-coupled receptor 68): ExTRI2; PMID 32437909
- TDO2 (tryptophan 2,3-dioxygenase): ExTRI2; PMID 28625979
- CCND1 (cyclin D1): ExTRI2 (4 up, 0 down); PMID 23221382, 28398627, 26872890

Repressed targets (4):
- BCO1 (beta-carotene oxygenase 1): ExTRI2 (0 up, 3 down); PMID 20061533, 18093975, 25701869, 23393141, 36178520, 33631212
- CDH1 (cadherin 1): ExTRI2; PMID 31908141
- SCARB1 (scavenger receptor class B member 1): ExTRI2 (0 up, 3 down); PMID 20061533, 25701869, 36178520, 37225015, 16971476
- TNKS (tankyrase): ExTRI2; PMID 25933061
